A lipid-related gene of Drosophila melanogaster (LIPID MAPS Proteome Database).

EC Number: 2.4.1.-
Function: Mannosyltransferase involved in glycosylphosphatidylinositol-anchor biosynthesis. Transfers the third alpha-1,2-mannose to Man2-GlcN-acyl-PI during GPI precursor assembly (By similarity). {ECO:0000250}.
Pathway: Glycolipid biosynthesis; glycosylphosphatidylinositol- anchor biosynthesis.
Similarity: Belongs to the glycosyltransferase 22 family. PIGB subfamily. {ECO:0000305}.
Subcellular Location: Endoplasmic reticulum membrane {ECO:0000250}; Multi-pass membrane protein {ECO:0000250}.
KEGG pathways: Glycosylphosphatidylinositol(GPI)-anchor biosynthesis; Metabolic pathways
Reactome pathways: Synthesis of glycosylphosphatidylinositol (GPI)
GO function: mannosyltransferase activity (ISS)
GO process: GPI anchor biosynthetic process (ISS); mannosylation (ISS)
GO component: endoplasmic reticulum membrane (ISS); integral component of membrane (IEA)
Domains: GPI mannosyltransferase

The entry described above is CG12006, CG12006 gene product from transcript CG12006-RA (Drosophila melanogaster).